Model of the response of plants to biotrophic and necrotrophic plant pathogens (adapted from Glazebrook (): displayed are the interactions of Arabidopsis with the biotrophs Peronospora parasitica and Erysiphe ssp
Milestones in plant sulfur research on sulfur-induced-resistance (SIR) in Europe. Elke Bloem, et al. Front Plant Sci. 2014;5:779. PMC4295439, F2

Model of the response of plants to biotrophic and necrotrophic plant pathogens (adapted from Glazebrook (): displayed are the interactions of Arabidopsis with the biotrophs Peronospora parasitica and Erysiphe ssp. and with the necrotrophs Alternaria brassicicola and Botrytis cinerea; SA, salicylic acid, JA, jasmonic acid, ET, ethylene; broken line arrows indicate to a possible interaction but which was not found in the chosen experiments while the solid line arrows indicate to the observed plant-pathogen-response). The defense reaction of Arabidopsis against biotrophic pathogens start with gene-for-gene recognition of the pathogen followed by rapid activation of defense and the production of reactive oxygen species (ROS), the so-called “oxidative burst,” which is by self a signal for defense activation. ROS production is connected with the hypersensitive response (HR), also called “programmed cell death,” which limits the access of biotrophs that feed on living tissue to water and nutrients. HR is associated with the activation of the salicylic acid (SA) dependent signaling pathway that is connected with systemic acquired resistance (SAR) and the expression of pathogenesis-related proteins. For necrotrophic pathogens a different defense line takes place as they feed on dead plant tissue and host cell death is not predicted to limit their growth. Defense against necrotrophic pathogens is mainly mediated by JA and ET controlled defense as well as production of phytoalexins such as camalexin. The broken line arrows indicate that also mixed defense lines are possible for other biotrophic or nectrotrophic pathogens.
